Organism: Streptomyces coelicolor (strain ATCC BAA-471 / A3(2) / M145)

Regulator: Arginine repressor, gene argR (SCO1576), UniProt Q9L1A5
  Location: Cytoplasm
  Function: Transcriptional regulator that regulates arginine biosynthesis, by repression. Additionally represses many other genes including those involved in pyrimidine biosynthesis; nitrogen metabolism and nitrate utilization; antibiotic production; osmotic stress protector ectoine; genes related to hydrophobic cover formation and sporulation; glycan cell wall biosynthesis; gas vesicle formation and genes involved in secretion as well as genes for membrane proteins. Has a weak activating function on some genes.
  Evidence for the pathway: by sequence model

Sub-pathway: L-ornithine and N-acetyl-L-glutamate from L-glutamate and N(2)-acetyl-L-ornithine (cyclic)
Step 1 of 1: Arginine biosynthesis bifunctional protein ArgJ, gene argJ (SCO1579), UniProt Q8CK24, EC 2.3.1.35, 2.3.1.1
  N(2)-acetyl-L-ornithine + L-glutamate = N-acetyl-L-glutamate + L-ornithine [RHEA:15349]
  L-glutamate + acetyl-CoA = N-acetyl-L-glutamate + CoA + H(+) [RHEA:24292]
  Location: Cytoplasm
  Function: Catalyzes two activities which are involved in the cyclic version of arginine biosynthesis: the synthesis of N-acetylglutamate from glutamate and acetyl-CoA as the acetyl donor, and of ornithine by transacetylation between N(2)-acetylornithine and glutamate.
  Evidence for the pathway: by sequence model

Sub-pathway: N(2)-acetyl-L-ornithine from L-glutamate
Step 1 of 4: Arginine biosynthesis bifunctional protein ArgJ, gene argJ (SCO1579), UniProt Q8CK24, EC 2.3.1.35, 2.3.1.1
  N(2)-acetyl-L-ornithine + L-glutamate = N-acetyl-L-glutamate + L-ornithine [RHEA:15349]
  L-glutamate + acetyl-CoA = N-acetyl-L-glutamate + CoA + H(+) [RHEA:24292]
  Location: Cytoplasm
  Evidence for the pathway: by sequence model
Step 2 of 4: Acetylglutamate kinase, gene argB (SCO1578), UniProt Q9L1A3, EC 2.7.2.8
  N-acetyl-L-glutamate + ATP = N-acetyl-L-glutamyl 5-phosphate + ADP [RHEA:14629]
  Location: Cytoplasm
  Evidence for the pathway: by sequence model
Step 3 of 4: N-acetyl-gamma-glutamyl-phosphate reductase, gene argC (SCO1580), UniProt P54895, EC 1.2.1.38
  N-acetyl-L-glutamate 5-semialdehyde + phosphate + NADP(+) = N-acetyl-L-glutamyl 5-phosphate + NADPH + H(+) [RHEA:21588]
  Location: Cytoplasm
  Function: Catalyzes the NADPH-dependent reduction of N-acetyl-5-glutamyl phosphate to yield N-acetyl-L-glutamate 5-semialdehyde.
  Evidence for the pathway: by sequence model
Step 4 of 4: Acetylornithine aminotransferase, gene argD (SCO1577), UniProt Q9L1A4, EC 2.6.1.11
  N(2)-acetyl-L-ornithine + 2-oxoglutarate = N-acetyl-L-glutamate 5-semialdehyde + L-glutamate [RHEA:18049]
  Cofactors: pyridoxal 5'-phosphate
  Location: Cytoplasm
  Evidence for the pathway: by sequence model

Sub-pathway: carbamoyl phosphate from bicarbonate
Step 1 of 1: Carbamoyl phosphate synthase small chain, gene carA (SCO1484), UniProt Q9KXR5, EC 6.3.5.5
  hydrogencarbonate + L-glutamine + 2 ATP + H2O = carbamoyl phosphate + L-glutamate + 2 ADP + phosphate + 2 H(+) [RHEA:18633]
  L-glutamine + H2O = L-glutamate + NH4(+) [RHEA:15889]
  Evidence for the pathway: by sequence model
Step 1 of 1: Carbamoyl phosphate synthase large chain, gene carB (SCO1483), UniProt Q9KXR6, EC 6.3.4.16, 6.3.5.5
  hydrogencarbonate + L-glutamine + 2 ATP + H2O = carbamoyl phosphate + L-glutamate + 2 ADP + phosphate + 2 H(+) [RHEA:18633]
  hydrogencarbonate + NH4(+) + 2 ATP = carbamoyl phosphate + 2 ADP + phosphate + 2 H(+) [RHEA:18029]
  Cofactors: Mg(2+), Mn(2+)
  Evidence for the pathway: by sequence model

Sub-pathway: L-arginine from L-ornithine and carbamoyl phosphate
Step 1 of 3: Ornithine carbamoyltransferase, gene argF (SCO5976), UniProt Q93JF1, EC 2.1.3.3
  carbamoyl phosphate + L-ornithine = L-citrulline + phosphate + H(+) [RHEA:19513]
  Location: Cytoplasm
  Evidence for the pathway: by sequence model
Step 2 of 3: Argininosuccinate synthase, gene argG (SCO7036), UniProt P24532, EC 6.3.4.5
  L-citrulline + L-aspartate + ATP = 2-(N(omega)-L-arginino)succinate + AMP + diphosphate + H(+) [RHEA:10932]
  Location: Cytoplasm
Step 3 of 3: Argininosuccinate lyase, gene argH (SCO1570), UniProt Q9L1B1, EC 4.3.2.1
  2-(N(omega)-L-arginino)succinate = fumarate + L-arginine [RHEA:24020]
  Location: Cytoplasm
  Evidence for the pathway: by sequence model

Pathway: L-arginine biosynthesis (amino-acid biosynthesis) in Streptomyces coelicolor (strain ATCC BAA-471 / A3(2) / M145).
